EC 5.3.1.1: triose-phosphate isomerase (BRENDA) (part 7 of 10)
Reaction: D-glyceraldehyde 3-phosphate = glycerone phosphate

Protein in Helicobacter pylori: tpiA (P56076) [Chu 2008a, Chu 2008b, Wierenga 2010]
Substrates and products in Helicobacter pylori: D-glyceraldehyde 3-phosphate -> dihydroxyacetone phosphate [Chu 2008a, Chu 2008b]; D-glyceraldehyde 3-phosphate <=> dihydroxyacetone phosphate [Wierenga 2010]
Inhibitors (-) in Helicobacter pylori: phosphate (competitive, occupies the substrate binding pocket) [Chu 2008a]; bromohydroxyacetone phosphate (suicide inhibitor) [Wierenga 2010]; DL-glycidol phosphate (suicide inhibitor) [Wierenga 2010]
KM in Helicobacter pylori: 2.49 mM for D-glyceraldehyde 3-phosphate (mutant D213A, pH 7.5, 25°C) [Chu 2008a, Chu 2008b]; 3.27 mM for D-glyceraldehyde 3-phosphate (mutant D213Q, pH 7.5, 25°C) [Chu 2008a, Chu 2008b]; 3.46 mM for D-glyceraldehyde 3-phosphate (wild-type, pH 7.5, 25°C) [Chu 2008a, Chu 2008b]; 3.56 mM for D-glyceraldehyde 3-phosphate (mutant K183S, pH 7.5, 25°C) [Chu 2008a, Chu 2008b]; 9.09 mM for D-glyceraldehyde 3-phosphate (mutant K183A, pH 7.5, 25°C) [Chu 2008a, Chu 2008b]
kcat in Helicobacter pylori: 1470 s-1 for D-glyceraldehyde 3-phosphate (wild-type, pH 7.5, 25°C) [Chu 2008a]; 1570 s-1 for D-glyceraldehyde 3-phosphate (mutant D213A, pH 7.5, 25°C) [Chu 2008a]; 1830 s-1 for D-glyceraldehyde 3-phosphate (mutant D213Q, pH 7.5, 25°C) [Chu 2008a]; 2000 s-1 for D-glyceraldehyde 3-phosphate (mutant K183S, pH 7.5, 25°C) [Chu 2008a]; 2330 s-1 for D-glyceraldehyde 3-phosphate (mutant K183A, pH 7.5, 25°C) [Chu 2008a]; 14670 s-1 for D-glyceraldehyde 3-phosphate (wild-type, pH 7.5, 25°C) [Chu 2008b]; 15670 s-1 for D-glyceraldehyde 3-phosphate (mutant D213A, pH 7.5, 25°C) [Chu 2008b]; 18330 s-1 for D-glyceraldehyde 3-phosphate (mutant D213Q, pH 7.5, 25°C) [Chu 2008b]; 20000 s-1 for D-glyceraldehyde 3-phosphate (mutant K183S, pH 7.5, 25°C) [Chu 2008b]; 23330 s-1 for D-glyceraldehyde 3-phosphate (mutant K183A, pH 7.5, 25°C) [Chu 2008b]
Localisation in Helicobacter pylori: cytosol [Wierenga 2010]
Variants in Helicobacter pylori: D213A (Residue putatively involved in a highly conserved salt bridge lacking in Helicobacter pylori enzyme. Kinetics and isomerization activity similar to wild-type) [Chu 2008a]; D213Q (Residue putatively involved in a highly conserved salt bridge lacking in Helicobacter pylori enzyme. Kinetics and isomerization activity similar to wild-type) [Chu 2008a]; K183A (Residue putatively involved in a highly conserved salt bridge lacking in Helicobacter pylori enzyme. Kinetics and isomerization activity similar to wild-type) [Chu 2008a]; K183S (Residue putatively involved in a highly conserved salt bridge lacking in Helicobacter pylori enzyme. Kinetics and isomerization activity similar to wild-type) [Chu 2008a]; D213A (disruption of the salt bridge between residues D213 and K183, kinetic parameters similar to wild-type) [Chu 2008b]; D213Q (disruption of the salt bridge between residues D213 and K183, kinetic parameters similar to wild-type) [Chu 2008b]; K183A (disruption of the salt bridge between residues D213 and K183, kinetic parameters similar to wild-type) [Chu 2008b]; K183S (disruption of the salt bridge between residues D213 and K183, kinetic parameters similar to wild-type) [Chu 2008b]
Subunits in Helicobacter pylori: dimer (2 * 28108, mass spectrometry) [Chu 2008a, Chu 2008b]; dimer (X-ray crystallography, only the TIM dimer is fully active) [Wierenga 2010]
Molecular weight in Helicobacter pylori: 28108 Da (2 * 28108, mass spectrometry) [Chu 2008a, Chu 2008b]; 56000 Da (gel filtration) [Chu 2008a, Chu 2008b]
pH optimum in Helicobacter pylori: 8 (optimum is near pH 8.0) [Wierenga 2010]
Crystal structure in Helicobacter pylori: determination by molecular replacement, at 2.3 A resolution and in the closed state. Phosphate acts as a competitive inhibitor and occupies the binding pocket. Binding pocket has a very stable conformation even without a substrate [Chu 2008a]; monomer, to 2.3 A resolution [Chu 2008b]
Purification in Helicobacter pylori: recombinant enzyme [Chu 2008a]
Names used in Helicobacter pylori: TIM [Wierenga 2010]; Triosephosphate isomerase [Wierenga 2010]

Protein in Moritella marina: studied in [Alvarez 1998]; tpiA (P50921) [Wierenga 2010, Aqvist 2017]
Substrates and products in Moritella marina: D-Glyceraldehyde 3-phosphate -> Glycerone phosphate [Alvarez 1998]; D-glyceraldehyde 3-phosphate <=> dihydroxyacetone phosphate [Wierenga 2010]
Inhibitors (-) in Moritella marina: 2-Phosphoglycolate [Alvarez 1998]; bromohydroxyacetone phosphate (suicide inhibitor) [Wierenga 2010]; DL-glycidol phosphate (suicide inhibitor) [Wierenga 2010]
Ki in Moritella marina: 89 mM for 2-Phosphoglycolate (pH 7.6, wild-type enzyme) [Alvarez 1998]; 101 mM for 2-Phosphoglycolate (pH 7.6, mutant enzyme A238S) [Alvarez 1998]
KM in Moritella marina: 1.9 mM for D-glyceraldehyde 3-phosphate (wild-type enzyme) [Alvarez 1998]; 1.9 mM for D-glyceraldehyde 3-phosphate (pH 7.6, wild-type enzyme) [Alvarez 1998]; 4.8 mM for D-glyceraldehyde 3-phosphate (mutant A238S) [Alvarez 1998]; 4.8 mM for D-glyceraldehyde 3-phosphate (pH 7.6, mutant enzyme A238S) [Alvarez 1998]
kcat in Moritella marina: 4667 s-1 for D-glyceraldehyde 3-phosphate (pH 7.6, mutant enzyme A238S) [Alvarez 1998]; 4670 s-1 for D-glyceraldehyde 3-phosphate (mutant A238S) [Alvarez 1998]; 4670 s-1 for D-glyceraldehyde 3-phosphate (pH 7.6, mutant enzyme A238S) [Alvarez 1998]; 7000 s-1 for D-glyceraldehyde 3-phosphate (wild type enzyme) [Alvarez 1998]; 7000 s-1 for D-glyceraldehyde 3-phosphate (pH 7.6, wild-type enzyme) [Alvarez 1998]
Function in Moritella marina: physiological function (comparison of Saccharomyces cerevisiae and Moritella marina enzymes to evaluate the temperature dependence of the activation free energy for differently adapted triosephosphate isomerases. Moritella marina TpiA displays a shift in enthalpy-entropy balance characteristic for cold-adapted proteins, due to a few surface-exposed protein loops that show differential mobilities in the two enzymes) [Aqvist 2017]
Localisation in Moritella marina: cytosol [Wierenga 2010]
Variants in Moritella marina: A238S (mutant enzyme A238S has a higher thermal stability than the wild-type enzyme. The turnover number of the mutant enzyme is somewhat lower than that observed for the wild-type enzyme, the Km-value for D-glyceraldehyde 2-phosphate is somewhat higher) [Alvarez 1998]; A238S (catalytic efficiency of the mutant enzyme is somewhat reduced, and its stability is considerably increased. The half-life at 25°C is 27 min compared to 10 min for the wild-type enzyme) [Alvarez 1998]
Subunits in Moritella marina: dimer (X-ray crystallography, only the TIM dimer is fully active) [Wierenga 2010]
pH optimum in Moritella marina: 8 (optimum is near pH 8.0) [Wierenga 2010]
Thermal stability in Moritella marina: 10 °C (half-life of wild-type enzyme: 58 min) [Alvarez 1998]; 25 °C (wild-type enzyme, half-life: 10 min) [Alvarez 1998]; 25 °C (mutant A238S, half-life: 27 min) [Alvarez 1998]; 25 °C (half-life of wild-type enzyme: 10 min, half-life of mutant enzyme A238S: 27 min) [Alvarez 1998]
Crystal structure in Moritella marina: crystal structures of the vTIM-sulfate complex and the vTIM-2-phosphoglycolate complex, at 2.7 A resolution [Alvarez 1998]; hanging drop vapor diffusion method. Crystal structure of the enzyme-sulfate complex and the enzyme-2-phosphoglycolate complex at a 2.7 A resolution [Alvarez 1998]
Cloning in Moritella marina: expression in Escherichia coli [Alvarez 1998]
Purification in Moritella marina: wild-type and mutant enzyme A238S [Alvarez 1998]
Names used in Moritella marina: TIM [Wierenga 2010]; Triosephosphate isomerase [Wierenga 2010]; TpiA [Aqvist 2017]

Protein in Mycobacterium tuberculosis: studied in [Mathur 2006]; tpiA (P9WG43) [Wierenga 2010, Connor 2011]
Substrates and products in Mycobacterium tuberculosis: D-glyceraldehyde 3-phosphate -> dihydroxyacetone phosphate [Mathur 2006]; D-glyceraldehyde 3-phosphate <=> dihydroxyacetone phosphate [Wierenga 2010]; dihydroxyacetone phosphate -> D-glyceraldehyde 3-phosphate [Connor 2011]
Metals and ions in Mycobacterium tuberculosis: no metal cations are required [Mathur 2006]
Inhibitors (-) in Mycobacterium tuberculosis: bromohydroxyacetone phosphate (suicide inhibitor) [Wierenga 2010]; DL-glycidol phosphate (suicide inhibitor) [Wierenga 2010]
KM in Mycobacterium tuberculosis: 0.084 mM for D-glyceraldehyde 3-phosphate (22°C, pH 7.6) [Mathur 2006]; 0.0025 mM for dihydroxyacetone phosphate (in 100 mM Tris pH 7.8, at 25°C) [Connor 2011]
kcat in Mycobacterium tuberculosis: 68330 s-1 for D-glyceraldehyde 3-phosphate (22°C, pH 7.6) [Mathur 2006]; 730 s-1 for dihydroxyacetone phosphate (in 100 mM Tris pH 7.8, at 25°C) [Connor 2011]
Specific activity in Mycobacterium tuberculosis: 5700 µmol/min/mg (22°C, pH 7.6) [Mathur 2006]
Localisation in Mycobacterium tuberculosis: cytosol [Wierenga 2010]
Subunits in Mycobacterium tuberculosis: dimer (2 * 28213, mass spectrometry, 2 * 30000, SDS-PAGE) [Mathur 2006]; dimer (X-ray crystallography, only the TIM dimer is fully active) [Wierenga 2010]
Molecular weight in Mycobacterium tuberculosis: 28213 Da (2 * 28213, mass spectrometry, 2 * 30000, SDS-PAGE) [Mathur 2006]; 30000 Da (2 * 28213, mass spectrometry, 2 * 30000, SDS-PAGE) [Mathur 2006]; 60250 Da (gel filtration) [Mathur 2006]; 66000 Da (SDS-PAGE after UV cross-linking) [Mathur 2006]
pH optimum in Mycobacterium tuberculosis: 6-8 [Mathur 2006]; 8 (optimum is near pH 8.0) [Wierenga 2010]
Temperature optimum in Mycobacterium tuberculosis: 37 °C [Mathur 2006]
Thermal stability in Mycobacterium tuberculosis: 50 °C (stable up to) [Mathur 2006]; 60 °C (30 min, complete inactivation) [Mathur 2006]
Crystal structure in Mycobacterium tuberculosis: hanging drop vapor diffusion method, using 16% (w/v) PEG 3350 and 250 mM ammonium citrate [Connor 2011]
Cloning in Mycobacterium tuberculosis: expression in Escherichia coli [Mathur 2006]; expressed in Escherichia coli BL21(DE3) cells [Connor 2011]
Purification in Mycobacterium tuberculosis: recombinant enzyme [Mathur 2006]; Ni-NTA His-Bind resin column chromatography, and Superdex 200 gel filtration [Connor 2011]
Names used in Mycobacterium tuberculosis: TIM [Wierenga 2010]; Triosephosphate isomerase [Wierenga 2010, Connor 2011]; TpI [Connor 2011]

Protein in Arabidopsis thaliana: CTIMC (P48491) (gene tpi) [Chen 2010]; CTIMC (P48491) [Dumont 2016]
Natural substrates and products in Arabidopsis thaliana: D-Glyceraldehyde 3-phosphate -> Glycerone phosphate [Chen 2010]
Substrates and products in Arabidopsis thaliana: D-glyceraldehyde 3-phosphate -> dihydroxyacetone 3-phosphate [Dumont 2016]
Inhibitors (-) in Arabidopsis thaliana: Diamide (1 mM, presence of glutathione, complete inhibition by S-glutathionylation) [Dumont 2016]; glutathione [Dumont 2016]; glutathione disulfide (modification of residues Cys127 and Cys218) [Dumont 2016]; H2O2 (0.5 mM, 120 min, 30% loss of activity in presence and absence of glutathione) [Dumont 2016]; N-ethylmaleimide (0.5 mM, 60 min, more than 90% loss of activity. Addition of dithiothreitol does not restore activity. In the presence of 1 mM glutathione, the addition of 0.5 mM N-ethylmaleimide does not significantly affect activity) [Dumont 2016]
KM in Arabidopsis thaliana: 0.48 mM for D-glyceraldehyde 3-phosphate (mutant C127S, pH 7.8, 30°C) [Dumont 2016]; 0.5 mM for D-glyceraldehyde 3-phosphate (mutant C127S/C218S, pH 7.8, 30°C) [Dumont 2016]; 1.32 mM for D-glyceraldehyde 3-phosphate (wild-type, pH 7.8, 30°C) [Dumont 2016]; 1.68 mM for D-glyceraldehyde 3-phosphate (mutant C218S, pH 7.8, 30°C) [Dumont 2016]
kcat in Arabidopsis thaliana: 14.8 s-1 for D-glyceraldehyde 3-phosphate (mutant C127S/C218S, pH 7.8, 30°C) [Dumont 2016]; 70.4 s-1 for D-glyceraldehyde 3-phosphate (mutant C127S, pH 7.8, 30°C) [Dumont 2016]; 2690 s-1 for D-glyceraldehyde 3-phosphate (mutant C218S, pH 7.8, 30°C) [Dumont 2016]; 3406 s-1 for D-glyceraldehyde 3-phosphate (wild-type, pH 7.8, 30°C) [Dumont 2016]
kcat/KM in Arabidopsis thaliana: 29.6 mM-1 s-1 for D-glyceraldehyde 3-phosphate (mutant C127S/C218S, pH 7.8, 30°C) [Dumont 2016]; 147 mM-1 s-1 for D-glyceraldehyde 3-phosphate (mutant C127S, pH 7.8, 30°C) [Dumont 2016]; 1601 mM-1 s-1 for D-glyceraldehyde 3-phosphate (mutant C218S, pH 7.8, 30°C) [Dumont 2016]; 2580 mM-1 s-1 for D-glyceraldehyde 3-phosphate (wild-type, pH 7.8, 30°C) [Dumont 2016]
Function in Arabidopsis thaliana: physiological function (the plastid isoform of triose phosphate isomerase plays a crucial role in this transition from heterotrophic to autotrophic growth) [Chen 2010]
Localisation in Arabidopsis thaliana: chloroplast (with plastid TPI isozyme) [Chen 2010]; cytosol [Dumont 2016]
Variants in Arabidopsis thaliana: construction of a T-DNA insertion mutant that shows a fivefold reduction in transcript, reduced TPI activity, and a severely stunted and chlorotic seedling that accumulates dihydroxyacetone phosphate, glycerol, and glycerol-3-phosphate. Methylglyoxal, a by-product of dihydroxyacetone phosphate, also accumulated in the pdtpi mutant. Lipid profiling reveals lower monogalactosyl but higher digalactosyl lipids in the mutant compared to the wild-type, phenotype, overview. Exogenous glycolytic intermediates do not rescue the pdtpi phenotype. Metabolic pathways affected by a mutation in pdTPI during postgerminative seedling transition from heterotrophic to photoautotrophic development, overview [Chen 2010]; C127S (loss of more than 97% of specific activity) [Dumont 2016]; C127S/C218S (loss of more than 97% of specific activity) [Dumont 2016]; C218S (loss of about 21% of specific activity. In presence of glutathione disulfide, mutant behaves similarly to the wild-type, but retains more activity than the wild-type after 240 min of incubation) [Dumont 2016]
Cloning in Arabidopsis thaliana: expression in Escherichia coli [Dumont 2016]
Names used in Arabidopsis thaliana: cytoTPI [Chen 2010]; Triose phosphate isomerase [Chen 2010]; CTIMC [Dumont 2016]

Protein in Geobacillus stearothermophilus: studied in [Fahey 1971, Artavanis-Tsakonas 1980, Delboni 1995, Alvarez 1999]; tpiA (P00943) [Wierenga 2010]
Substrates and products in Geobacillus stearothermophilus: D-Glyceraldehyde 3-phosphate -> Glycerone phosphate [Fahey 1971, Artavanis-Tsakonas 1980, Delboni 1995]; D-glyceraldehyde 3-phosphate <=> dihydroxyacetone phosphate [Wierenga 2010]
Inhibitors (-) in Geobacillus stearothermophilus: Phosphoglycolate (2-phosphoglycolate) [Delboni 1995]; bromohydroxyacetone phosphate (suicide inhibitor) [Wierenga 2010]; DL-glycidol phosphate (suicide inhibitor) [Wierenga 2010]
Localisation in Geobacillus stearothermophilus: cytosol [Wierenga 2010]
Variants in Geobacillus stearothermophilus: H12N (mutant enzyme with decreased thermal stability compared to wild-type enzyme. Half-life of 11.5 min at 64°C compared to 68°C for the wild-type enzyme) [Alvarez 1999]; H12N/K13G (mutant enzyme with decreased thermal stability compared to wild-type enzyme. Half-life of 11.5 min at 37°C compared to 68°C for the wild-type enzyme) [Alvarez 1999]; H13G (mutant enzyme with decreased thermal stability compared to wild-type enzyme. Half-life of 11.5 min at 51°C compared to 68°C for the wild-type enzyme) [Alvarez 1999]
Subunits in Geobacillus stearothermophilus: dimer (2 * 27000, SDS-PAGE) [Fahey 1971]; dimer (primary structure of subunit) [Artavanis-Tsakonas 1980]; dimer (X-ray crystallography, only the TIM dimer is fully active) [Wierenga 2010]
Molecular weight in Geobacillus stearothermophilus: 27000 Da (2 * 27000, SDS-PAGE) [Fahey 1971]
pH optimum in Geobacillus stearothermophilus: 8 (optimum is near pH 8.0) [Wierenga 2010]
pH stability in Geobacillus stearothermophilus: 7 (22°C, stable indefinitely) [Fahey 1971]; 8.1 (22°C, stable indefinitely) [Fahey 1971]
Thermal stability in Geobacillus stearothermophilus: 22 °C (pH 7, stable indefinitely) [Fahey 1971]; 60 °C (pH 8.1, half-life: 4 h) [Fahey 1971]; Lys13 plays a crucial role in the functional adaptation of the thermophilic enzyme to high temperatures [Alvarez 1999]; 37 °C (half-life of mutant enzyme H12N/K13G is 11.5 min) [Alvarez 1999]; 51 °C (half-life of mutant enzyme H13G is 11.5 min) [Alvarez 1999]; 64 °C (half-life of mutant enzyme H12N is 11.5 min) [Alvarez 1999]; 68 °C (half-life of wild-type recombinant enzyme is 11.5 min) [Alvarez 1999]
Crystal structure in Geobacillus stearothermophilus: triosephosphate isomerase complexed with the competitive inhibitor 2-phosphoglycolate, at 2.8 A resolution [Delboni 1995]; hanging drop vapor diffusion method [Alvarez 1999]
Purification in Geobacillus stearothermophilus: wild-type and mutant enzymes H12N, H13G and H12N/K13G [Alvarez 1999]
Names used in Geobacillus stearothermophilus: TIM [Wierenga 2010]; Triosephosphate isomerase [Wierenga 2010]

Protein in Secale cereale: studied in [Kurzok 1984a, Kurzok 1984b]
Substrates and products in Secale cereale: D-Glyceraldehyde 3-phosphate -> Glycerone phosphate (r) [Kurzok 1984a]; D-Glyceraldehyde 3-phosphate -> Glycerone phosphate [Kurzok 1984b]
Inhibitors (-) in Secale cereale: AsO43- [Kurzok 1984a]; iodoacetate [Kurzok 1984a]; p-hydroxymercuribenzoate [Kurzok 1984a]; SO42- (CuSO4) [Kurzok 1984a]
KM in Secale cereale: 0.6 mM for D-glyceraldehyde 3-phosphate (cytosolic enzyme) [Kurzok 1984a]; 0.68 mM for D-glyceraldehyde 3-phosphate (chloroplastic enzyme) [Kurzok 1984a]; 1.5 mM for glycerone phosphate (glycerone phosphate, cytosolic enzyme) [Kurzok 1984a]; 2.5 mM for glycerone phosphate (chloroplastic enzyme) [Kurzok 1984a]
Localisation in Secale cereale: chloroplast [Kurzok 1984a, Kurzok 1984b]; cytosol [Kurzok 1984a, Kurzok 1984b]
Source tissue in Secale cereale: leaf [Kurzok 1984a, Kurzok 1984b]
Post-translational modification in Secale cereale: no glycoprotein (neither cytosolic nor chloroplastic enzyme is glycosylated) [Kurzok 1984b]
Subunits in Secale cereale: dimer (2 * 26500, cytosolic enzyme, SDS-PAGE) [Kurzok 1984b]; dimer (2 * 27000, chloroplastic enzyme, SDS-PAGE) [Kurzok 1984b]
Molecular weight in Secale cereale: 26500 Da (2 * 26500, cytosolic enzyme, SDS-PAGE) [Kurzok 1984b]; 27000 Da (2 * 27000, chloroplastic enzyme, SDS-PAGE) [Kurzok 1984b]; 50000-53000 Da (cytosolic enzyme, gel filtration, sucrose density gradient centrifugation) [Kurzok 1984b]; 54000 Da (chloroplastic enzyme, gel filtration, sucrose density gradient centrifugation) [Kurzok 1984b]
pH optimum in Secale cereale: 7.2-7.5 (cytosolic enzyme) [Kurzok 1984a]; 8.4 (chloroplastic enzyme) [Kurzok 1984a]
Temperature optimum in Secale cereale: 33-40 °C (cytosolic enzyme) [Kurzok 1984a]; 50 °C (chloroplastic enzyme) [Kurzok 1984a]
Temperature range in Secale cereale: 20-45 °C (20°C: about 65% of maximal activity, 45°C: about 20% of maximal activity, cytosolic enzyme) [Kurzok 1984a]; 35-53 °C (35°C: about 25% of maximal activity, 53°C: about 70% of maximal activity, chloroplastic enzyme) [Kurzok 1984a]
Thermal stability in Secale cereale: 40 °C (5 min, cytosolic enzyme, about 50% of activity) [Kurzok 1984a]; 55 °C (5 min, chloroplastic enzyme, about 30% loss of activity) [Kurzok 1984a]

Protein in Pyrococcus furiosus: studied in [Mukherjee 2005a, Mukherjee 2005b, Chandrayan 2009]; tpiA (P62002) [Sharma 2015]
Natural substrates and products in Pyrococcus furiosus: D-Glyceraldehyde 3-phosphate -> Glycerone phosphate [Chandrayan 2009]
Substrates and products in Pyrococcus furiosus: D-Glyceraldehyde 3-phosphate -> Glycerone phosphate [Sharma 2015]
KM in Pyrococcus furiosus: 0.68 mM for D-glyceraldehyde 3-phosphate (pH 8.0, 90°C) [Sharma 2015]; 1.2 mM for D-glyceraldehyde 3-phosphate (pH 8.0, 25°C) [Sharma 2015]
kcat in Pyrococcus furiosus: 1548000 s-1 for D-glyceraldehyde 3-phosphate (pH 8.0, 25°C) [Sharma 2015]; 57500000 s-1 for D-glyceraldehyde 3-phosphate (pH 8.0, 90°C) [Sharma 2015]
kcat/KM in Pyrococcus furiosus: 1269000 mM-1 s-1 for D-glyceraldehyde 3-phosphate (pH 8.0, 25°C) [Sharma 2015]; 84880000 mM-1 s-1 for D-glyceraldehyde 3-phosphate (pH 8.0, 90°C) [Sharma 2015]
Variants in Pyrococcus furiosus: R111T/R112A/E114K/E115G (site-directed mutagenesis, destroying of four ion pair interactions by replacing four of the charged residues in helix 4 with structurally analogous residues from the psychrophile Methanococcoides burtonii TIM to create a mutant, mPfuTIM, that is less kinetically stable than wild-type PfuTIM) [Chandrayan 2009]
Subunits in Pyrococcus furiosus: tetramer (4 * 25000, SDS-PAGE) [Sharma 2015]
Molecular weight in Pyrococcus furiosus: 25000 Da (4 * 25000, SDS-PAGE) [Sharma 2015]
pI in Pyrococcus furiosus: 6.9 (recombinant His6-tagged enzyme) [Chandrayan 2009]
pH stability in Pyrococcus furiosus: 3 (from 25 to 95°C, profound unfolding and loss of 50% activity occurs at pH 3.0, also when the enzyme is directly placed at 95°C during 150 s. TIM has similar secondary structure but different surface features at pH 3.0, and shows increased susceptibility to thermal unfolding at pH 3.0) [Chandrayan 2009]; 7 (25-95°C with slow elevation of temperature, no loss of activity, also no loss when the enzyme is directly placed at 95°C during 150 s) [Chandrayan 2009]; 10 (25-95°C with slow elevation of temperature, limited loss of activity, also no loss when the enzyme is directly placed at 95°C during 150 s) [Chandrayan 2009]
Thermal stability in Pyrococcus furiosus: Thermal melting of PfuTIM in buffers of different pH, overview [Chandrayan 2009]; 25-95 °C (no or limited loss of activity at pH 7.0 and pH 10.0, respectively, 50% loss of activity at pH 3.0. Cooling from 95°C induces cold denaturation in partially denatured TIM) [Chandrayan 2009]; 90 °C (no structural unfolding at 90°C) [Sharma 2015]
Stability in Pyrococcus furiosus: global unfolding effected by heat and denaturants such as urea or guanidine hydrochloride is irreversible [Mukherjee 2005a]; native form of enzyme is stable to unfolding by SDS [Mukherjee 2005a]; destabilization of TIM by SDS at pH 3.0 [Chandrayan 2009]
Cloning in Pyrococcus furiosus: overexpression in Escherichia coli in fusion with glutathione S-transferase. The GST-PfuTIM fusion product partitions mainly into the insoluble fraction of the whole cell lysate [Mukherjee 2005b]; expression of the N-terminally His6-tagged enzyme in Escherichia coli strain M15 [Chandrayan 2009]; expression in Escherichia coli [Sharma 2015]
Names used in Pyrococcus furiosus: PfuTIM [Mukherjee 2005b, Sharma 2015]; TIM [Chandrayan 2009]; Triosephosphate isomerase [Chandrayan 2009]

Protein in Pyrococcus woesei: studied in [Bell 1998]; tpiA (P62003) [Wierenga 2010, Kohlhoff 1996]
Substrates and products in Pyrococcus woesei: D-glyceraldehyde 3-phosphate <=> dihydroxyacetone phosphate [Wierenga 2010]; glycerone phosphate -> D-glyceraldehyde 3-phosphate [Kohlhoff 1996]
Inhibitors (-) in Pyrococcus woesei: 2-carboxyethylphosphonic acid [Bell 1998]; 2-phosphoglycolic acid [Bell 1998]; bromohydroxyacetone phosphate (suicide inhibitor) [Wierenga 2010]; DL-glycidol phosphate (suicide inhibitor) [Wierenga 2010]
Localisation in Pyrococcus woesei: cytosol [Wierenga 2010]
Subunits in Pyrococcus woesei: tetramer (4 * 24000, crystallographic data) [Bell 1998]; dimer (X-ray crystallography, only the TIM dimer is fully active) [Wierenga 2010]; homotetramer (4 * 24000, SDS-PAGE) [Kohlhoff 1996]
Molecular weight in Pyrococcus woesei: 24000 Da (4 * 24000, crystallographic data) [Bell 1998]; 24000 Da (4 * 24000, SDS-PAGE) [Kohlhoff 1996]; 99600 Da (gel filtration) [Kohlhoff 1996]
pH optimum in Pyrococcus woesei: 8 (optimum is near pH 8.0) [Wierenga 2010]; 7.4 (assay at) [Kohlhoff 1996]
Temperature optimum in Pyrococcus woesei: 70 °C (assay at) [Kohlhoff 1996]
Thermal stability in Pyrococcus woesei: 104 °C (half-life: 280 min) [Kohlhoff 1996]
Crystal structure in Pyrococcus woesei: hanging drop vapor diffusion method, diffraction quality can only be obtained in the presence of inhibitors, monoclinic crystal form is obtained by cocrystallization with 20 mM 2-carboxyethylphosphonic acid with sodium acetate, pH 4.0, and 7% PEG 4000 as the precipitant buffer. An orthorhombic crystal form is obtained by cocrystallization with 20 mM 2-phosphoglycolic acid with 0.1 M sodium acetate, pH 4.2, and 5% PEG 4000 as the precipitant buffer. Hexagonal crystal forms are obtained under the same conditions with 2-phosphoglycolic acid, but their diffraction shows high disorder [Bell 1998]
Cloning in Pyrococcus woesei: expression in Escherichia coli [Bell 1998, Kohlhoff 1996]
Purification in Pyrococcus woesei: recombinant enzyme [Bell 1998]
Names used in Pyrococcus woesei: TIM [Wierenga 2010, Kohlhoff 1996]; Triosephosphate isomerase [Wierenga 2010, Kohlhoff 1996]

Protein in Staphylococcus aureus: studied in [Mukherjee 2009, Furuya 2009]; tpiA (Q6GIL6) [Mukherjee 2012]
Natural substrates and products in Staphylococcus aureus: D-Glyceraldehyde 3-phosphate -> Glycerone phosphate [Furuya 2009]; dihydroxyacetone phosphate <=> D-glyceraldehyde 3-phosphate [Mukherjee 2012]
Inhibitors (-) in Staphylococcus aureus: mannobiose [Furuya 2009]; Mannopentaose [Furuya 2009]; Mannotetraose [Furuya 2009]; Mannotriose (docking simulation) [Furuya 2009]; stronger inhibition by alpha-(1,3)-mannooligosaccharides than with triose, binding constants, overview [Furuya 2009]
Specific activity in Staphylococcus aureus: 13000 µmol/min/mg (purified native enzyme) [Furuya 2009]
Function in Staphylococcus aureus: physiological function (TPI of Staphylococcus aureus is a candidate adhesion molecule for the interaction between the bacterium and the fungal pathogen Cryptococcus neoformans. TPI may recognize the mannan backbone of glucuronoxylomannan of Cryptococcus neoformans) [Furuya 2009]
Localisation in Staphylococcus aureus: cell surface [Furuya 2009]; cell envelope [Mukherjee 2012]
Subunits in Staphylococcus aureus: x * 30000, about, SDS-PAGE [Furuya 2009]
Molecular weight in Staphylococcus aureus: 30000 Da (x * 30000, about, SDS-PAGE) [Furuya 2009]
Crystal structure in Staphylococcus aureus: purified recombinant enzyme by hanging drop vapour diffusion method, from 1.6 M trisodium citrate dihydrate, pH 6.5, X-ray diffraction structure determination and analysis at1.9 A resolution, modeling [Mukherjee 2009]; enzyme alone and in complex with various phosphate containing ligands like glycerol 3-phosphate, glycerol 2-phosphate, 3-phosphoglyceric acid, and 2-phosphoglyceric acid, hanging drop vapor diffusion method [Mukherjee 2012]
Cloning in Staphylococcus aureus: overexpression of the enzyme in Escherichia coli strain M15 [Mukherjee 2009]
Purification in Staphylococcus aureus: recombinant enzyme from Escherichia coli strain M15 to homogeneity by nickel affinity chromatography and gel filtration [Mukherjee 2009]; native enzyme 2400fold from cell surface by hydrophobic interaction and anion exchange chromatography, followed by adsorption chromatography [Furuya 2009]
Names used in Staphylococcus aureus: Triosephosphate isomerase [Mukherjee 2009, Furuya 2009, Mukherjee 2012]; TpI [Furuya 2009]; TIM [Mukherjee 2012]
Organism in Staphylococcus aureus: methicillin-resistant strain MRSA252 [Mukherjee 2009]

References:
[Fahey 1971] Fahey, R.C.; Kolb, E.; Harris, J.I. Triose phosphate isomerase from Bacillus stearothermophilus (1971), Biochem. J., 124, 77P.
[Artavanis-Tsakonas 1980] Artavanis-Tsakonas, S.; Harris, J.I. Primary structure of triosephosphate isomerase from Bacillus stearothermophilus (1980), Eur. J. Biochem., 108, 599-611.
[Kurzok 1984a] Kurzok, H.G.; Feierabend, J. Comparison of a cytosolic and a chloroplast triosephosphate isomerase isoenzyme from rye leaves. I. Purification and catalytic properties (1984), Biochim. Biophys. Acta, 788, 214-221.
[Kurzok 1984b] Kurzok, H.G.; Feierabend, J. Comparison of a cytosolic and a chloroplast triosephosphate isomerase isoenzyme from rye leaves. II. Molecular properties and phylogenetic relationship (1984), Biochim. Biophys. Acta, 788, 222-233.
[Alvarez 1998] Alvarez, M.; Zeelen, J.P.; Mainfroid, V.; Rentier-Delrue, F.; Martial, J.A.; Wyns, L.; Wierenga, R.K.; Maes, D. Triose-phosphate isomerase (TIM) of the psychrophilic bacterium Vibrio marinus (1998), J. Biol. Chem., 273, 2199-2206.
[Delboni 1995] Delboni, L.F.; Mande, S.C.; Rentier-Delrue, F.; Mainfroid, V.; Turley, S.; Vellieux, F.M.; Martial, J.A.; Hol, W.G. Crystal structure of recombinant triosephosphate isomerase from Bacillus stearotherophilus. An analysis of potential thermostability factors in six isomerases with known three-dimensional structures points to the importance of hydrophobic interactions (1995), Protein Sci., 4, 2594-2604.
[Bell 1998] Bell, G.S.; Russell, R.J.; Kohlhoff, M.; Hensel, R.; Danson, M.J.; Hough, D.W.; Taylor, G.L. Preliminary crystallographic studies of triosephosphate isomerase (TIM) from the hyperthermophilic archaeon Pyrococcus woesei (1998), Acta Crystallogr. Sect. D, 54, 1419-1421.
[Alvarez 1999] Alvarez, M.; Wouters, J.; Maes, D.; Mainfroid, V.; Rentier-Delrue, F.; Wyns, L.; Depiereux, E.; Martial, J.A. Lys13 plays a crucial role in the functional adaptation of the thermophilic triose-phosphate isomerase from Bacillus stearothermophilus to high temperatures (1999), J. Biol. Chem., 274, 19181-19187.
[Mukherjee 2005a] Mukherjee, S.; Sharma, S.; Kumar, S.; Guptasarma, P. Slow irreversible unfolding of Pyrococcus furiosus triosephosphate isomerase: Separation and quantitation of conformers through a novel electrophoretic approach (2005), Anal. Biochem., 347, 49-59.
[Mukherjee 2005b] Mukherjee, S.; Guptasarma, P. Direct proteolysis-based purification of an overexpressed hyperthermophile protein from Escherichia coli lysate: a novel exploitation of the link between structural stability and proteolytic resistance (2005), Protein Expr. Purif., 40, 71-76.
[Mathur 2006] Mathur, D.; Malik, G.; Garg, L.C. Biochemical and functional characterization of triosephosphate isomerase from Mycobacterium tuberculosis H37Rv (2006), FEMS Microbiol. Lett., 263, 229-235.
[Chu 2008a] Chu, C.H.; Lai, Y.J.; Huang, H.; Sun, Y.J. Kinetic and structural properties of triosephosphate isomerase from Helicobacter pylori (2008), Proteins, 71, 396-406.
[Chu 2008b] Chu, C.; Lai, Y.; Huang, H.; Sun, Y. Kinetic and structural properties of triosephosphate isomerase from Helicobacter pylori (2008), Proteins Struct. Funct. Bioinform., 71, 396-406.
[Mukherjee 2009] Mukherjee, S.; Dutta, D.; Saha, B.; Das, A.K. Expression, purification, crystallization and preliminary X-ray diffraction studies of triosephosphate isomerase from methicillin-resistant Staphylococcus aureus (MRSA252) (2009), Acta Crystallogr. Sect. F, 65, 398-401.
[Chandrayan 2009] Chandrayan, S.K.; Guptasarma, P. Attenuation of ionic interactions profoundly lowers the kinetic thermal stability of Pyrococcus furiosus triosephosphate isomerase (2009), Biochim. Biophys. Acta, 1794, 905-912.
[Furuya 2009] Furuya, H.; Ikeda, R. Interaction of triosephosphate isomerase from the cell surface of Staphylococcus aureus and alpha-(1->3)-mannooligosaccharides derived from glucuronoxylomannan of Cryptococcus neoformans (2009), Microbiology, 155, 2707-2713.
[Chen 2010] Chen, M.; Thelen, J.J. The plastid isoform of triose phosphate isomerase is required for the postgerminative transition from heterotrophic to autotrophic growth in Arabidopsis (2010), Plant Cell, 22, 77-90.
[Wierenga 2010] Wierenga, R.K.; Kapetaniou, E.G.; Venkatesan, R. Triosephosphate isomerase: a highly evolved biocatalyst (2010), Cell. Mol. Life Sci., 67, 3961-3982.
[Connor 2011] Connor, S.E.; Capodagli, G.C.; Deaton, M.K.; Pegan, S.D. Structural and functional characterization of Mycobacterium tuberculosis triosephosphate isomerase (2011), Acta Crystallogr. Sect. D, 67, 1017-1022.
[Mukherjee 2012] Mukherjee, S.; Roychowdhury, A.; Dutta, D.; Das, A.K. Crystal structures of triosephosphate isomerase from methicillin resistant Staphylococcus aureus MRSA252 provide structural insights into novel modes of ligand binding and unique conformations of catalytic loop (2012), Biochimie, 94, 2532-2544.
[Kohlhoff 1996] Kohlhoff, M.; Dahm, A.; Hensel, R. Tetrameric triosephosphate isomerase from hyperthermophilic Archaea (1996), FEBS Lett., 383, 245-250.
[Sharma 2015] Sharma, P.; Guptasarma, P. Super-perfect enzymes: Structural stabilities and activities of recombinant triose phosphate isomerases from Pyrococcus furiosus and Thermococcus onnurineus produced in Escherichia coli (2015), Biochem. Biophys. Res. Commun., 460, 753-758.
[Aqvist 2017] Aqvist, J. Cold adaptation of triosephosphate isomerase (2017), Biochemistry, 56, 4169-4176 .
[Dumont 2016] Dumont, S.; Bykova, N.; Pelletier, G.; Dorion, S.; Rivoal, J. Cytosolic triosephosphate isomerase from Arabidopsis thaliana is reversibly modified by glutathione on cysteines 127 and 218 (2016), Front. Plant Sci., 7, 1942 .